Pathway figure: The combined treatment of IL-2 and AKK in tumor suppression
Paper: Combining IL-2-based immunotherapy with commensal probiotics produces enhanced antitumor immune response and tumor clearance. Linlin Shi, et al. J Immunother Cancer. 2020;8(2):e000973. PMC7542661, F1
Candidate Homo sapiens genes, from OCR of the figure and alias matching: IL2, TLR1, TLR3, TLR4, TLR5, TLR6, TLR8, TLR9, TLR2, TLR7, TLR10, CCL22

Caption: Schematic illustration of the combined treatment of IL-2 and AKK in tumor suppression. AKK restores the therapeutic efficacy of IL-2 to trigger a stronger antitumor immune response, which is initiated from the activation of TLR2 signaling pathway via its outer membrane protein Amuc. Moreover, AKK improves the integrity of intestinal barrier and gut microbiota homeostasis in IL-2-treated mice, probably due to the crosstalk between AKK and gut commensal microbiota. AKK, Akkermansia muciniphila; CTL, cytotoxic T lymphocyte; DC, dendritic cell; IL-2, interleukin 2; TLR, toll-like receptor.
